Reaction: ADP + (6S)-6-beta-Hydroxy-1,4,5,6-tetrahydronicotinamide-adenine dinucleotide <-> Phosphate + NADH + H+ + AMP (SABIO-RK)

Escherichia coli: ADP-dependent NAD(P)H-hydrate dehydratase (EC 4.2.1.136), J7QB65. Source: Extremely conserved ATP- or ADP-dependent enzymatic system for nicotinamide nucleotide repair (PMID 21994945).
  - ADP + (6S)-6-beta-Hydroxy-1,4,5,6-tetrahydronicotinamide-adenine dinucleotide => Phosphate + NADH + AMP + H+; rate law Michaelis-Menten; recombinant; pH 7.1, 30 °C; concentration((6S)-6-beta-Hydroxy-1,4,5,6-tetrahydronicotinamide-adenine dinucleotide) 1e-05 M, concentration(ADP) 0.0002 to 0.001 M, Km(ADP) 3.6e-06 ± 1.1e-06 M, Vmax 1e-05 ± 1.5e-06 mol s^-1 g^-1, kcat/Km(ADP) 1.63e+05 M^-1 s^-1
  - ADP + (6S)-6-beta-Hydroxy-1,4,5,6-tetrahydronicotinamide-adenine dinucleotide => Phosphate + AMP + H+ + NADH; rate law Michaelis-Menten; recombinant; pH 7.1, 30 °C; kcat/Km((6S)-6-beta-Hydroxy-1,4,5,6-tetrahydronicotinamide-adenine dinucleotide) 5.06e+05 M^-1 s^-1, Vmax 1.033e-05 ± 1.667e-06 mol s^-1 g^-1, Km((6S)-6-beta-Hydroxy-1,4,5,6-tetrahydronicotinamide-adenine dinucleotide) 1.2e-06 ± 2e-07 M